# enterobactin B (Isochorismatase, entB, UniProt P0ADI4)

Organism: Escherichia coli K-12
EC: 6.3.2.14; 3.3.2.1

## Function
Involved in isochorismatase activity. Required for production of 2,3-DHB. Also serves as an aryl carrier protein and plays a role in enterobactin assembly.

## Reactions catalysed
Adenosine triphosphate + 2,3-Dihydroxybenzoic acid <=> (2,3-Dihydroxybenzoyl)adenylic acid + Pyrophosphate
isochorismate + Water => Pyruvic acid + (2S,3S)-2,3-dihydroxy-2,3-dihydrobenzoate